LY 293111
Cavia porcellus, Comparative Toxicogenomics Database, MeSH C094099

Interactions in context:
- LY 293111 binds to and results in decreased activity of LTB4R protein (PMID 7473568)
- LY 293111 inhibits the reaction [Leukotriene B4 binds to and results in increased activity of LTB4R protein] (PMID 7473568)

Effects on cell and tissue processes:
- LY 293111 inhibits the reaction [Leukotriene B4 results in increased positive regulation of smooth muscle contraction], in Lung (PMID 7473568)
